Organism: Arabidopsis thaliana (Mouse-ear cress)

Member: Iron-sulfur cluster assembly protein 1, gene ISU1 (At4g22220), UniProt O49627
  Cofactors: [2Fe-2S] cluster
  Location: Mitochondrion matrix. Cytoplasm, cytosol
  Function: Scaffold protein for the de novo synthesis of iron-sulfur (Fe-S) clusters within mitochondria, which is required for maturation of both mitochondrial and cytoplasmic [2Fe-2S] and [4Fe-4S] proteins (PubMed:15507320, PubMed:17417719). First, a [2Fe-2S] cluster is transiently assembled on the scaffold protein ISCU (ISU1, ISU2 or ISU3). In a second step, the cluster is released from ISCU, transferred to a glutaredoxin, followed by the formation of mitochondrial [2Fe-2S] proteins, the synthesis of [4Fe-4S] clusters and their target-specific insertion into the recipient apoproteins. Cluster assembly on ISCU depends on the function of the cysteine desulfurase complex NFS1-ISD11, which serves as the sulfur donor for cluster synthesis, the iron-binding protein frataxin as the putative iron donor, and the electron transfer chain comprised of ferredoxin reductase and ferredoxin, which receive their electrons from NADH (By similarity).
  Evidence for the pathway: by similarity
Member: Iron-sulfur cluster assembly protein 2, gene ISU2 (At3g01020), UniProt Q9MAB6
  Cofactors: [2Fe-2S] cluster
  Location: Mitochondrion matrix
  Function: Scaffold protein for the de novo synthesis of iron-sulfur (Fe-S) clusters within mitochondria, which is required for maturation of both mitochondrial and cytoplasmic [2Fe-2S] and [4Fe-4S] proteins (PubMed:17417719). First, a [2Fe-2S] cluster is transiently assembled on the scaffold protein ISCU (ISU1, ISU2 or ISU3). In a second step, the cluster is released from ISCU, transferred to a glutaredoxin, followed by the formation of mitochondrial [2Fe-2S] proteins, the synthesis of [4Fe-4S] clusters and their target-specific insertion into the recipient apoproteins. Cluster assembly on ISCU depends on the function of the cysteine desulfurase complex NFS1-ISD11, which serves as the sulfur donor for cluster synthesis, the iron-binding protein frataxin as the putative iron donor, and the electron transfer chain comprised of ferredoxin reductase and ferredoxin, which receive their electrons from NADH (By similarity).
  Evidence for the pathway: by similarity
Member: Iron-sulfur cluster assembly protein 3, gene ISU3 (At4g04080), UniProt O81433
  Cofactors: [2Fe-2S] cluster
  Location: Mitochondrion matrix
  Function: Scaffold protein for the de novo synthesis of iron-sulfur (Fe-S) clusters within mitochondria, which is required for maturation of both mitochondrial and cytoplasmic [2Fe-2S] and [4Fe-4S] proteins (PubMed:17417719). First, a [2Fe-2S] cluster is transiently assembled on the scaffold protein ISCU (ISU1, ISU2 or ISU3). In a second step, the cluster is released from ISCU, transferred to a glutaredoxin, followed by the formation of mitochondrial [2Fe-2S] proteins, the synthesis of [4Fe-4S] clusters and their target-specific insertion into the recipient apoproteins. Cluster assembly on ISCU depends on the function of the cysteine desulfurase complex NFS1-ISD11, which serves as the sulfur donor for cluster synthesis, the iron-binding protein frataxin as the putative iron donor, and the electron transfer chain comprised of ferredoxin reductase and ferredoxin, which receive their electrons from NADH (By similarity).
  Evidence for the pathway: by similarity
Member: SufE-like protein 1, chloroplastic/mitochondrial, gene SUFE1 (At4g26500), UniProt Q84W65
  Location: Plastid, chloroplast stroma. Mitochondrion
  Function: Participates in cysteine desulfurization mediated by NFS2 in chloroplast and NIFS1 in mitochondrion (PubMed:16437155). Activates the cysteine desulfurase activity of NFS2 (PubMed:16455656). Cysteine desulfurization mobilizes sulfur from L-cysteine to yield L-alanine and supplies the inorganic sulfur for iron-sulfur (Fe-S) cluster formation. Glutaredoxins regulate SUFE1 activity by inducing its reduction and deglutathionylation (PubMed:24203231).
Member: SufE-like protein 2, chloroplastic, gene SUFE2 (At1g67810), UniProt Q9FXE3
  Location: Plastid, chloroplast
  Function: Participates in cysteine desulfurization mediated by NFS2. Can activate the cysteine desulfurase activity of NFS2 in vitro. Cysteine desulfurization mobilizes sulfur from L-cysteine to yield L-alanine and supplies the inorganic sulfur for iron-sulfur (Fe-S) cluster formation.

Pathway: iron-sulfur cluster biosynthesis (cofactor biosynthesis) in Arabidopsis thaliana (Mouse-ear cress).
